# voltage-dependent calcium channel gamma-8
KEGG ortholog K04873
Symbol: CACNG8

## Pathways
* MAPK signaling pathway (map04010)
* Cardiac muscle contraction (map04260)
* Adrenergic signaling in cardiomyocytes (map04261)
* Oxytocin signaling pathway (map04921)
* Hypertrophic cardiomyopathy (map05410)
* Arrhythmogenic right ventricular cardiomyopathy (map05412)
* Dilated cardiomyopathy (map05414)

## Functional classification
* KEGG Orthology (KO) > Brite Hierarchies > Protein families: signaling and cellular processes > Ion channels
* Ion channels > Voltage-gated cation channels > Calcium channel, voltage-gated (Cav)

## Genes in model organisms
* Homo sapiens (human): CACNG8
* Mus musculus (house mouse): Cacng8
* Rattus norvegicus (rat): Cacng8
* Danio rerio (zebrafish): cacng8b, cacng8a

## Cross-references
* GO: 0005245
* TC: 8.A.16.2.6

## References
* Kato AS et al. Hippocampal AMPA receptor gating controlled by both TARP and cornichon proteins. Neuron 68:1082-96 (2010) PMID:21172611
